Regulon: T-box(Met) regulon
Species: Staphylococcus haemolyticus JCSC1435
Database: RegPrecise 3
Biological process: Amino acid metabolism
Effector: Met-tRNA
Regulator family: RF00230
Regulog: T-box(Met) - Staphylococcaceae
Regulator type: RNA regulatory element
Size: 5 genes in 1 operons
Method: comparative genomics reconstruction; positions are relative to the first gene's start codon

Regulated operons:
Operon metI-metC-metF-metE-mdh
  Element: AGGTTACTTTAGCAA... at -135 (score 33.7)
  metI (SH2635): Cystathionine gamma-synthase (EC 2.5.1.48)
  metC (SH2636): Cystathionine beta-lyase (EC 4.4.1.8)
  metF (SH2637): 5,10-methylenetetrahydrofolate reductase (EC 1.5.1.20) / Homolog of homocysteine-binding domain
  metE (SH2638): 5-methyltetrahydropteroyltriglutamate--homocysteine methyltransferase (EC 2.1.1.14)
  mdh (SH2639): Metal-dependent hydrolase/cyclase
